Ortholog: flagellar H-ring protein FlgO
KEGG ortholog K24344
Symbol: flgO

[Pathways]
Flagellar assembly (map02040)

[Functional classification]
KEGG Orthology (KO) > Brite Hierarchies > Protein families: signaling and cellular processes > Bacterial motility proteins
Bacterial motility proteins > Flagellar system > Flagellar assembly proteins > H and T rings

[Cross-references]
COG: COG5616

[References]
Martinez RM et al. Characterization of two outer membrane proteins, FlgO and FlgP, that influence vibrio cholerae motility. J Bacteriol 191:5669-79 (2009) PMID:19592588
